Pathway: 1-deoxy-D-xylulose 5-phosphate biosynthesis
Organism: Nitrosomonas europaea (strain ATCC 19718 / CIP 103999 / KCTC 2705 / NBRC 14298)

Class: Metabolic intermediate biosynthesis

Sub-pathway: 1-deoxy-D-xylulose 5-phosphate from D-glyceraldehyde 3-phosphate and pyruvate
Step 1 of 1: 1-deoxy-D-xylulose-5-phosphate synthase, gene dxs (NE1161), UniProt Q82VD3, EC 2.2.1.7
  D-glyceraldehyde 3-phosphate + pyruvate + H(+) = 1-deoxy-D-xylulose 5-phosphate + CO2 [RHEA:12605]
  Cofactors: Mg(2+), thiamine diphosphate
  Function: Catalyzes the acyloin condensation reaction between C atoms 2 and 3 of pyruvate and glyceraldehyde 3-phosphate to yield 1-deoxy-D-xylulose-5-phosphate (DXP).
  Evidence for the pathway: by sequence model
